Organism: Mus musculus

Ligands in cell-cell communication lists:
Agt (Angiotensinogen): listed by NicheNet v1; predicted
Avp (Vasopressin-neurophysin 2-copeptin): listed by NicheNet v1; predicted
Cck (Cholecystokinin): listed by NicheNet v1; predicted
Edn1 (Endothelin-1): listed by NicheNet v1; predicted
Edn2 (Endothelin-2): listed by NicheNet v1; predicted
Edn3 (Endothelin-3): listed by NicheNet v1; predicted
F2 (Prothrombin): listed by NicheNet v1; predicted
Gast (Gastrin): listed by NicheNet v1; predicted
Gcg (Pro-glucagon): listed by NicheNet v1; predicted
Ghrl (Appetite-regulating hormone): listed by NicheNet v1; predicted
Gnrh1 (Progonadoliberin-1): listed by NicheNet v1; predicted
Grp (Gastrin-releasing peptide): listed by NicheNet v1; predicted
Hcrt (Hypocretin neuropeptide precursor): listed by NicheNet v1; predicted
Nmb (Neuromedin-B): listed by NicheNet v1; predicted
Npff (Pro-FMRFamide-related neuropeptide FF): listed by NicheNet v1; predicted
Nts (Neurotensin/neuromedin N): listed by NicheNet v1; predicted
Oxt (Oxytocin-neurophysin 1): listed by NicheNet v1; predicted
Pmch (Pro-MCH): listed by NicheNet v1; predicted
Prok1 (Prokineticin-1): listed by NicheNet v1; predicted
Qrfp (Orexigenic neuropeptide QRFP): listed by NicheNet v1; predicted
Saa1 (Serum amyloid A-1 protein): listed by NicheNet v1; predicted
Trh (Pro-thyrotropin-releasing hormone): listed by NicheNet v1; predicted
Uts2 (Urotensin-2): listed by NicheNet v1; predicted
Uts2b (Urotensin-2B): listed by NicheNet v1; predicted
Xcl1 (Lymphotactin): listed by NicheNet v1; predicted

Receptor: Lpar6
Protein name: Lysophosphatidic acid receptor 6